# C2a-C4a:*-S2a:O0-O4a
KEGG reaction class RC01796 (atom-type changes at the reaction centre, the different atoms and the matched atoms)

Substrate-product pairs:
* Formaldehyde / S-Formylmycothiol

Reactions:
* Formaldehyde + Mycothiol + NAD+ <=> S-Formylmycothiol + NADH + H+ (R05307)
